# Sodium selenite (JAN)
KEGG drug D10530
Also called: Aselend (TN)

[Properties]
Formula: Na2SeO3
Exact mass: 173.8808
Mol weight: 172.95

[Efficacy]
Supplement (selenium)

[Classification]
Anatomical Therapeutic Chemical (ATC) classification > A ALIMENTARY TRACT AND METABOLISM > A12 MINERAL SUPPLEMENTS > A12C OTHER MINERAL SUPPLEMENTS > A12CE Selenium > A12CE02 Sodium selenite
Anatomical Therapeutic Chemical (ATC) classification > B BLOOD AND BLOOD FORMING ORGANS > B05 BLOOD SUBSTITUTES AND PERFUSION SOLUTIONS > B05X I.V. SOLUTION ADDITIVES > B05XA Electrolyte solutions > B05XA20 Sodium selenite
Therapeutic category of drugs in Japan > 3  Agents affecting metabolism > 32  Nutrients, tonics > 322  Mineral preparations > 3229  Others
New drug approvals in Japan [br08318.html] > Drugs with new active ingredients
New drug approvals in the USA, Europe and Japan [br08328.html] > Approval dates by FDA, EMA and PMDA

[Comment]
Therapeutic category: 3229
ATC code: A12CE02 B05XA20
Product: D10530<JP>

[Cross-references]
CAS: 10102-18-8
PubChem: 254741492
